# Kcnq3
Organism: Mus musculus
Protein name: Potassium voltage-gated channel subfamily KQT member 3

Ligands in cell-cell communication lists:
Calm1 (Calmodulin-1): listed by Cain 2020, CellTalkDB, OmniPath ligrecextra; PMID 12223552, 27564677, 12032157
Calm2 (Calmodulin-2): listed by Cain 2020, CellTalkDB; PMID 12223552
Calm3 (Calmodulin-3): listed by Cain 2020, CellTalkDB; PMID 12223552